Organism: Neisseria meningitidis serogroup A / serotype 4A (strain DSM 15465 / Z2491)

Sub-pathway: (S)-malate from fumarate
Step 1 of 1: Fumarate hydratase class II, gene fumC (NMA1670), UniProt Q9JTR0, EC 4.2.1.2
  (S)-malate = fumarate + H2O [RHEA:12460]
  Location: Cytoplasm
  Function: Involved in the TCA cycle. Catalyzes the stereospecific interconversion of fumarate to L-malate.
  Evidence for the pathway: by sequence model

Sub-pathway: oxaloacetate from (S)-malate (quinone route)
Step 1 of 1: Probable malate:quinone oxidoreductase, gene mqo (NMA0333), UniProt Q9JWK3, EC 1.1.5.4
  (S)-malate + a quinone = a quinol + oxaloacetate [RHEA:46012]
  Cofactors: FAD
  Evidence for the pathway: by sequence model

Sub-pathway: succinate from succinyl-CoA (ligase route)
Step 1 of 1: Succinate--CoA ligase [ADP-forming] subunit beta, gene sucC (NMA1153), UniProt Q9JUT0, EC 6.2.1.5
  succinyl-CoA + ADP + phosphate => succinate + ATP + CoA [RHEA:17661]
  succinyl-CoA + GDP + phosphate => GTP + succinate + CoA [RHEA:22120]
  Cofactors: Mg(2+)
  Function: Succinyl-CoA synthetase functions in the citric acid cycle (TCA), coupling the hydrolysis of succinyl-CoA to the synthesis of either ATP or GTP and thus represents the only step of substrate-level phosphorylation in the TCA. The beta subunit provides nucleotide specificity of the enzyme and binds the substrate succinate, while the binding sites for coenzyme A and phosphate are found in the alpha subunit.
  Evidence for the pathway: by sequence model

Pathway: tricarboxylic acid cycle (carbohydrate metabolism) in Neisseria meningitidis serogroup A / serotype 4A (strain DSM 15465 / Z2491).
